Pathway figure: Cartoon representing of Asyn-induced effect on SIRT3 and mitochondrial dysfunction
Paper: Alpha-synuclein-induced mitochondrial dysfunction is mediated via a sirtuin 3-dependent pathway. Jae-Hyeon Park, et al. Mol Neurodegener. 2020;15:5. PMC6956494, F8

Caption: Cartoon representing of αsyn-induced effect on SIRT3 and mitochondrial dysfunction. Consequences of decreased SIRT3 include decreased AMPK-CREB signaling, impairment in mitochondrial bioenergetics and dynamics, and increased acetylation of SIRT3 substrates such as SOD2 all of which contribute to increased ROS production and neurodegeneration. Question mark indicates pathway not supported by data in this manuscript
